The Cytokine Expression and Secretion Mediator and V-type ATPase regulator, TMEM9 (TMEM9) Family (TC 8.A.123)
============================================================

Transporter Classification Database family. Class 8: Accessory Factors Involved in Transport; subclass 8.A: Auxiliary transport proteins.

9.B.312. The Cytokine Expression and Secretion Mediator and V-type ATPase Regulator, TMEM9 (TMEM9) Family

Human transmembrane protein 9 (TMEM9) is a protein of 183 amino acids with 2 TMSs, one N-terminal, and one about 2/3rds of the way from the N-terminus. The N-terminal region contains several important domains. Homologues are found in animals such as Caenorhabditis elegans and Drosophila melanogaster. In humans, the gene is expressed in many tissues and cells. TMEM9 may play a role in intracellular transportWei et al. 2018 studied the expression of the TMEM9 gene and its effect on cytokine secretion in tumor necrosis factor-alpha (TNF-α)-induced LX-2 cells. They showed that overexpression increased the expression of IL-6 and IL-1β. while knockdown decreased their secretion; this enhanced the expression levels of the canonical Wnt/β-catenin genes, accompanied by increased wnt2b, wnt3a and β-catenin protein levels treated with TNF-α. Thus, TMEM9 plays a role in the modulation of TNF-α-enhanced cytokine (IL-6 and IL-1β) secretion. The canonical Wnt/β-catenin signaling pathway is involved in the induction of the expression of the relevant gene (Wei et al. 2018). TMEM9 binds to and facilitates assembly of the vacuolar-ATPase (v-ATPase), a vacuolar proton pump, resulting in enhanced vesicular acidification and trafficking (Jung et al. 2018).

TMEM9 is a vesicular acidification regulator, and it is highly upregulated in colorectal cancer. TMEM9 binds to and facilitates assembly of the vacuolar-ATPase (V-ATPase), a vacuolar proton pump, resulting in enhanced vesicular acidification and trafficking (Jung et al. 2018). TMEM9-V-ATPase hyperactivates Wnt/β-catenin signalling via lysosomal degradation of adenomatous polyposis coli (APC) (Jung et al. 2021). Moreover, TMEM9 transactivated by beta-catenin functions as a positive feedback regulator of Wnt signalling in colorectal cancer. TMEM9 Is a Wnt signaling amplifier and facilitates V-ATPase assembly for vesicular acidification and lysosomal protein degradation. TMEM9 is highly expressed in regenerating liver and hepatocellular carcinoma (HCC) cells, and expression is enriched in the hepatocytes around the central vein and is also acutely induced by injury. In mice, Tmem9 knockout impairs hepatic regeneration with aberrantly increased adenomatosis polyposis coli (Apc) and reduced Wnt signaling. Mechanistically, TMEM9 down-regulates APC through lysosomal protein degradation through V-ATPase. In HCC, TMEM9 is overexpressed and necessary to maintain β-catenin hyperactivation. TMEM9-up-regulated APC binds to and inhibits nuclear translocation of β-catenin, independently of HCC-associated beta-catenin mutations. Pharmacological blockade of TMEM9-v-ATPase or lysosomal degradation suppresses Wnt/beta-catenin through APC stabilization and beta-catenin cytosolic retention. Thus, our results reveal that TMEM9 hyperactivates Wnt signaling for liver regeneration and tumorigenesis through lysosomal degradation of APC (Jung et al. 2021).